Organism: Homo sapiens

Regulation collected from pathway and interaction resources:
CREB1 (Cyclic AMP-responsive element-binding protein 1) activates [this gene product] [SPIKE; PMID 20864035]
AR (Androgen receptor) regulates transcription of [this gene product] [HTRIdb; PMID 20610535]
NANOG (Homeobox protein NANOG) induces transcription of [this gene product] [NTNU.Curated; PMID 22378194]
Binding partners, no direction known: FHL2 [HINT, HuRI, IntAct; PMID 33961781, 32296183]

Intercellular roles and location: intracellular

Target: ZNF143
Identifier: P52747
Protein name: Zinc finger protein 143